Caption: Incorporation of 13C-carbon into the amino acids ([M-57]+) of SYK-6 after feeding with the following labeled carbon substrates: (A) (1,2-13C) glucose and yeast extract; (B) (phenyl-13C) vanillin; (C) (1,2-13C) acetate; and (D) (U-13C) pyruvate*. The asterisk indicates that unlabeled glyoxylate was added to the labeled pyruvate culture to explore the presence of glyoxylate shunt in SYK-6. The SD represents the 2% technical error of the instrument. The Embden–Meyerhof–Parnas pathway is shown in purple; the TCA is shown in green; the PPP is shown in red; and the amino acid synthesis pathway is shown in black.
Paper: Decoding how a soil bacterium extracts building blocks and metabolic energy from ligninolysis provides road map for lignin valorization. Arul M. Varman, et al. Proc Natl Acad Sci U S A. 2016 Oct 4;113(40):E5802-E5811. PMC5056086, F2
Pathway figure: Incorporation of 13C-carbon into the amino acids ([M-57]+) of SYK-6 after feeding with the following labeled carbon substrates: (A) (1,2-13C) glucose and yeast extract; (B) (phenyl-13C) vanillin; (C) (1,2-13C) acetate; and (D) (U-13C) pyruvate*
